Reaction: 2 H(+) (MNXM1) + prop-2-ynal (MNXM2716) + 2 Cytochrome c2 (MNXM731962) = prop-2-yn-1-ol (MNXM5904) + 2 Cytochrome c3 (MNXM731953)
Mass and charge balanced.

The same reaction in each source database:
- ModelSEED: 2 Cytochrome c3+ + NA 1986 = 2 H+ + 2 Cytochrome c2+ + 2-Propyn-1-al

Names: 2-propyn-1-ol:cytochrome-c oxidoreductase

Source identifiers: ModelSEED rxn39479
MetaNetX MNXR182973
